Regulon: L10_leader regulon
Species: Thermosynechococcus elongatus BP-1
Database: RegPrecise 3
Biological process: Ribosome biogenesis
Regulator family: RF00557
Regulog: L10_leader - Cyanobacteria
Regulator type: RNA regulatory element
Size: 2 genes in 1 operons
Method: comparative genomics reconstruction; positions are relative to the first gene's start codon

Regulated operons:
- rplJ-rplL. Element: ACAACTCAAGACTAA... at -150 (score 60). Genes: rplJ (tlr0297): 50S ribosomal protein L10; rplL: ribosomal protein L7/L12.
